unm_it275 (ZFIN:ZDB-GENE-100113-1)
GO-CAM causal activity model. Organism: Danio rerio.

Annotated activities:
- ZDB-GENE-100113-1 acts causally upstream of or within cellular response to xenobiotic stimulus [mutant phenotype: PMID 19001094]
- ZDB-GENE-100113-1 acts causally upstream of or within cellular response to prostaglandin stimulus [mutant phenotype: PMID 19001094]